MNXR97635: DUDP transport via dCDP antiport

Reaction: dCDP [side 1] + dUDP [side 2] = dCDP [side 2] + dUDP [side 1]
Mass and charge balanced. Transport between compartments.

The same reaction in each source database:
- BiGG DNDPt17m (DUDP transport via dCDP antiport): DCDP C9H12N3O10P2 [cytosol] + DUDP C9H11N2O11P2 [mitochondrion] = DUDP C9H11N2O11P2 [cytosol] + DCDP C9H12N3O10P2 [mitochondrion]
- BiGG DNDPt26m (DCDP transport via dUDP antiport): DUDP C9H11N2O11P2 [cytosol] + DCDP C9H12N3O10P2 [mitochondrion] = DCDP C9H12N3O10P2 [cytosol] + DUDP C9H11N2O11P2 [mitochondrion]
- VMH DNDPt17m: dCDP [mitochondrion] + dUDP [cytosol] => dCDP [cytosol] + dUDP [mitochondrion]
- VMH DNDPt26m: dCDP [cytosol] + dUDP [mitochondrion] => dCDP [mitochondrion] + dUDP [cytosol]
